MNXR119388: reaction in the MetaNetX namespace

Reaction: 3-methylphenol + a reduced flavin + O2 = 3-hydroxybenzyl alcohol + an oxidized flavin + H2O
Not balanced or not checked.
EC numbers: 1.14.14

The same reaction in each source database:
- MetaCyc RXN-15470: 3-methylphenol + dioxygen + a reduced [NADPH-hemoprotein reductase] => 3-hydroxybenzyl alcohol + an oxidized [NADPH-hemoprotein reductase] + H2O
